TMC6 (Homo sapiens): relations recorded in Comparative Toxicogenomics Database
This database curates links between chemicals and genes. Its gene-to-gene pairs are inferred by rule, often only because both genes are linked to the same chemical, so the cited papers may not show a direct effect.

TMC6 has its expression controlled by NOG [PMID 27188386].
TMC6 is affected by 17beta-hydroxy-5alpha-androstan-3-one [PMID 29581250]; 2,3,7,8-tetrachlorodibenzodioxine [PMID 19770486, 20106945, 21632981]; 5-aza-2'-deoxycytidine [PMID 23300844]; CGP 52608 [PMID 28238834]; N-Nitrosopyrrolidine [PMID 32234424]; N-methyl-4-phenylpyridinium [PMID 24810058]; O-methyleugenol [PMID 32234424]; S-(1,2-dichlorovinyl)-L-cysteine [PMID 35811015]; acrolein [PMID 32699268]; aflatoxin B1 [PMID 22100608, 30157460, 32234424]; aldehyde [PMID 25014914]; all-trans-retinoic acid [PMID 15498508, 21934132, 33167477]; alpha-pinene [PMID 32699268]; aristolochic acid A [PMID 33212167]; atrazine [PMID 22378314]; azathioprine [PMID 22623647]; benzo[a]pyrene [PMID 20106945, 21632981, 26238291, 27901495, 30157460, 32234424]; benzo[a]pyrene diol epoxide I [PMID 19150397, 26238291]; bisphenol A [PMID 30903817]; butan-1-ol [PMID 29432896]; butanal [PMID 26079696]; caffeine [PMID 35688186]; calcitriol [PMID 16002434, 21592394]; cisplatin [PMID 23300844]; copper(II) sulfate [PMID 19549813].
TMC6 is affected by cyclosporin A [PMID 25562108]; dorsomorphin [PMID 27188386]; hydroquinone [PMID 31256213]; lipopolysaccharide [PMID 35811015]; methotrexate [PMID 24449571]; methylisothiazolinone [PMID 31629900]; methylmercury chloride [PMID 28001369]; nickel atom [PMID 24768652, 25583101]; niclosamide [PMID 36318118]; ozone [PMID 32699268, 35430440]; pentanal [PMID 26079696]; phenylmercury acetate [PMID 26272509, 27188386]; propanal [PMID 26079696]; propofol [PMID 35238236]; rotenone [PMID 29955902]; silicon dioxide [PMID 23806026, 25895662]; tamibarotene [PMID 15498508]; testosterone [PMID 21592394]; thimerosal [PMID 27188386]; trichostatin A [PMID 24935251, 26272509, 27188386]; triclosan [PMID 30510588]; tris(2-butoxyethyl) phosphate [PMID 29024780]; valproic acid [PMID 19101580, 28001369, 29154799]; volatile organic compound [PMID 32699268].
TMC6 is in a complex with RORA.